Glycosphingolipid biosynthesis - lacto and neolacto series (KEGG pathway; reactions matched in BKMS-react)

- lactosylceramide 1,3-N-acetyl-beta-D-glucosaminyltransferase (EC 2.4.1.206) [Homo sapiens B3GNT5; Mus musculus B3gnt5]: UDP-N-acetyl-alpha-D-glucosamine + beta-D-galactosyl-(1->4)-beta-D-glucosyl-(1<->1)-ceramide = UDP + N-acetyl-beta-D-glucosaminyl-(1->3)-beta-D-galactosyl-(1->4)-beta-D-glucosyl-(1<->1)-ceramide
   note: natural substrates, generic
   ids: KEGG R04493,R05971; MetaCyc 2.4.1.206-RXN; BRENDA BR47518
-  (EC 2.4.1); neolactotriaosylceramide beta-1,4-galactosyltransferase (EC 2.4.1.275) [Homo sapiens B4GALT1, B4GALT3, B4GALT4; Mus musculus B4galt1, B4galt3, B4galt4]; N-acetyl-beta-D-glucosaminide beta-(1,3)-galactosyltransferase (EC 2.4.1.86) [Homo sapiens B3GALT1, B3GALT2; Mus musculus B3galt1, B3galt2]; no enzyme assigned: UDP-alpha-D-galactose + N-acetyl-beta-D-glucosaminyl-(1->3)-beta-D-galactosyl-(1->4)-beta-D-glucosyl-(1<->1)-ceramide = UDP + beta-D-galactosyl-(1->4)-N-acetyl-beta-D-glucosaminyl-(1->3)-beta-D-galactosyl-(1->4)-beta-D-glucosyl-(1<->1)-ceramide
   note: natural substrates
   ids: KEGG R04610,R05977,R06006; MetaCyc RXN-12229; SABIO-RK 9208; BRENDA BR49762
- N-acetyllactosaminide beta-1,3-N-acetylglucosaminyltransferase (EC 2.4.1.149) [Homo sapiens B3GNT2, B3GNT3, B3GNT4, B3GNT8; Mus musculus B3GNT2, B3gnt3, B3gnt4, B3gnt8]: UDP-N-acetyl-D-glucosamine + beta-D-galactosyl-1,4-N-acetyl-beta-D-glucosaminyl-1,3-beta-D-galactosyl-1,4-beta-D-glucosylceramide = UDP + N-acetyl-D-glucosaminyl-1,3-beta-D-galactosyl-1,4-N-acetyl-beta-D-glucosaminyl-1,3-beta-D-galactosyl-1,4-beta-D-glucosylceramide
   note: natural substrates, generic
   ids: KEGG R04659,R05975; BRENDA BS355438
- N-acetyllactosaminide beta-1,3-N-acetylglucosaminyltransferase (EC 2.4.1.149) [Homo sapiens B3GNT2, B3GNT3, B3GNT4, B3GNT8; Mus musculus B3GNT2, B3gnt3, B3gnt4, B3gnt8]: UDP-N-acetyl-D-glucosamine + nLc6Cer <=> UDP + nLc7Cer
   note: natural substrates
   ids: KEGG R05974
- N-acetyllactosaminide beta-1,6-N-acetylglucosaminyltransferase (EC 2.4.1.150) [Homo sapiens GCNT2, GCNT3; Mus musculus Gcnt2, Gcnt3]: UDP-N-acetyl-D-glucosamine + nLc6Cer <=> UDP + beta-D-Gal-(1->4)-beta-D-GlcNAc-(1->3)-[beta-D-GlcNAc-(1->6)]-beta-D-Gal-(1->4)-beta-D-GlcNAc-(1->3)-beta-D-Gal-(1->4)-beta-D-Glc-1-Cer
   note: natural substrates
   ids: KEGG R06189
- beta-galactoside alpha-(2,6)-sialyltransferase (EC 2.4.3.1) [Homo sapiens ST6GAL1, ST6GAL2; Mus musculus St6gal1, St6gal2];  (EC 2.4.99): CMP-N-acetylneuraminate + Galbeta(1->4)GlcNAcbeta(1->3)Galbeta(1->4)Glcbeta(1<->1)ceramide = CMP + NeuAcalpha(2->6)Galbeta(1->4)GlcNAcbeta(1->3)Galbeta(1->4)Glcbeta(1<->1)ceramide
   note: natural substrates, generic
   ids: KEGG R06215; BRENDA BS423163
- N-acetyllactosaminide alpha-2,3-sialyltransferase (EC 2.4.3.6) [Homo sapiens ST3GAL6, ST3GAL4, ST3GAL3; Mus musculus St3gal6, St3gal4, St3gal3]: CMP-N-acetylneuraminate + Paragloboside <=> CMP + Sialyl-3-paragloboside
   note: natural substrates, generic
   ids: KEGG R06026
- alpha-N-acetylneuraminate alpha-2,8-sialyltransferase (EC 2.4.3.8) [Homo sapiens ST8SIA1, ST8SIA3; Mus musculus St8sia1, St8sia3]: CMP-N-acetylneuraminate + Sialyl-3-paragloboside <=> CMP + 3',8'-LD1
   note: natural substrates, generic
   ids: KEGG R06032
- N-acetyllactosaminide alpha-2,3-sialyltransferase (EC 2.4.3.6) [Homo sapiens ST3GAL6, ST3GAL4, ST3GAL3; Mus musculus St3gal6, St3gal4, St3gal3]: CMP-N-acetylneuraminate + nLc6Cer <=> CMP + VI3NeuAc-nLc6Cer
   note: natural substrates
   ids: KEGG R06037
- N-acetyllactosaminide alpha-2,3-sialyltransferase (EC 2.4.3.6) [Homo sapiens ST3GAL6, ST3GAL4, ST3GAL3; Mus musculus St3gal6, St3gal4, St3gal3]: CMP-N-acetylneuraminate + Lc4Cer <=> CMP + 3'-isoLM1
   note: SIAT6; natural substrates, generic
   ids: KEGG R06153
-  (EC 2.4.99): CMP-N-acetylneuraminate + nLc6Cer <=> CMP + VI6NeuAc-nLc6Cer
   note: natural substrates
   ids: KEGG R06216
-  (EC 2.4.99): CMP-N-acetylneuraminate + V3Fuc-nLc6Cer <=> CMP + alpha-Neu5Ac-(2->3)-beta-D-Gal-(1->4)-[alpha-L-Fuc-(1->3)]-beta-D-GlcNAc-(1->3)-beta-D-Gal-(1->4)-beta-D-GlcNAc-(1->3)-beta-D-Gal-(1->4)-beta-D-Glc-1-Cer
   note: natural substrates
   ids: KEGG R06232
- N-acetyllactosaminide 3-alpha-galactosyltransferase (EC 2.4.1.87) [Homo sapiens A3GALT2; Mus musculus A3galt2, Ggta1, Ggta1l1]: UDP-D-galactose + Paragloboside <=> UDP + nLc5Cer
   note: natural substrates, generic
   ids: KEGG R05978
-  (EC 2.4.1): UDP-D-galactose + beta-D-Gal-(1->4)-beta-D-GlcNAc-(1->3)-[beta-D-GlcNAc-(1->6)]-beta-D-Gal-(1->4)-beta-D-GlcNAc-(1->3)-beta-D-Gal-(1->4)-beta-D-Glc-1-Cer <=> UDP + iso-nLc8Cer
   note: natural substrates
   ids: KEGG R06021
- fucosylgalactoside 3-alpha-galactosyltransferase (EC 2.4.1.37) [Homo sapiens ABO; Mus musculus Abo]: UDP-D-galactose + IV2Fuc-nLc4Cer <=> UDP + Type II B antigen
   note: natural substrates, protein
   ids: KEGG R06029
-  (EC 2.4.1): UDP-D-galactose + nLc5Cer <=> UDP + nLc6Cer
   note: natural substrates, generic
   ids: KEGG R06033
-  (EC 2.4.1): UDP-D-galactose + nLc7Cer <=> UDP + nLc8Cer
   note: natural substrates
   ids: KEGG R06097
- fucosylgalactoside 3-alpha-galactosyltransferase (EC 2.4.1.37) [Homo sapiens ABO; Mus musculus Abo]: UDP-D-galactose + IV2Fuc-Lc4Cer <=> UDP + Type IB glycolipid
   note: natural substrates
   ids: KEGG R06168
- N-acetyllactosaminide 3-alpha-galactosyltransferase (EC 2.4.1.87) [Homo sapiens A3GALT2; Mus musculus A3galt2, Ggta1, Ggta1l1]: UDP-D-galactose + Lc4Cer <=> UDP + alpha-D-Gal-(1->3)-beta-D-Gal-(1->3)-beta-D-GlcNAc-(1->3)-beta-D-Gal-(1->4)-beta-D-Glc-1-Cer
   note: natural substrates, generic
   ids: KEGG R06169
- fucosylgalactoside 3-alpha-galactosyltransferase (EC 2.4.1.37) [Homo sapiens ABO; Mus musculus Abo]: UDP-D-galactose + VI2Fuc-nLc6 <=> UDP + alpha-D-Gal-(1->3)-[alpha-L-Fuc-(1->2)]-beta-D-Gal-(1->4)-beta-D-GlcNAc-(1->3)-beta-D-Gal-(1->4)-beta-D-GlcNAc-(1->3)-beta-D-Gal-(1->4)-beta-D-Glc-1-Cer
   note: natural substrates
   ids: KEGG R06190
-  (EC 2.4.1): UDP-D-galactose + alpha-D-GalNAc-(1->3)-[alpha-L-Fuc-(1->2)]-beta-D-Gal-(1->4)-beta-D-GlcNAc-(1->3)-beta-D-Gal-(1->4)-beta-D-GlcNAc-(1->3)-beta-D-Gal-(1->4)-beta-D-Glc-1-Cer <=> UDP + beta-D-Gal-(1->3)-alpha-D-GalNAc-(1->3)-[alpha-L-Fuc-(1->2)]-beta-D-Gal-(1->4)-beta-D-GlcNAc-(1->3)-beta-D-Gal-(1->4)-beta-D-GlcNAc-(1->3)-beta-D-Gal-(1->4)-beta-D-Glc-1-Cer
   note: natural substrates
   ids: KEGG R06192
-  (EC 2.4.1): UDP-D-galactose + Type II A antigen <=> UDP + beta-D-Gal-(1->3)-alpha-D-GalNAc-(1->3)-[alpha-L-Fuc-(1->2)]-beta-D-Gal-(1->4)-beta-D-GlcNAc-(1->3)-beta-D-Gal-(1->4)-beta-D-Glc-1-Cer
   note: natural substrates, protein
   ids: KEGG R06198
- type 1 galactoside alpha-(1,2)-fucosyltransferase (EC 2.4.1.69) [Homo sapiens FUT1, FUT2; Mus musculus Fut1, Fut2]: GDP-L-fucose + Paragloboside <=> GDP + IV2Fuc-nLc4Cer
   note: natural substrates, generic
   ids: KEGG R06024
-  (EC 2.4.1); 4-galactosyl-N-acetylglucosaminide 3-alpha-L-fucosyltransferase (EC 2.4.1.152) [Homo sapiens FUT3, FUT4, FUT5, FUT6, FUT9; Mus musculus Fut4, Fut9]; 3-galactosyl-N-acetylglucosaminide 4-alpha-L-fucosyltransferase (EC 2.4.1.65) [Homo sapiens FUT3, FUT5]: GDP-L-fucose + Paragloboside <=> GDP + III3Fuc-nLc4Cer
   note: natural substrates, generic
   ids: KEGG R06025
-  (EC 2.4.1): GDP-L-fucose + nLc5Cer <=> GDP + Type II B antigen
   note: natural substrates, protein
   ids: KEGG R06027
- type 1 galactoside alpha-(1,2)-fucosyltransferase (EC 2.4.1.69) [Homo sapiens FUT1, FUT2; Mus musculus Fut1, Fut2]: GDP-L-fucose + beta-D-Gal-(1->3)-alpha-D-GalNAc-(1->3)-[alpha-L-Fuc-(1->2)]-beta-D-Gal-(1->4)-beta-D-GlcNAc-(1->3)-beta-D-Gal-(1->4)-beta-D-Glc-1-Cer <=> GDP + Type IIIH glycolipid
   note: natural substrates
   ids: KEGG R06031
- type 1 galactoside alpha-(1,2)-fucosyltransferase (EC 2.4.1.69) [Homo sapiens FUT1, FUT2; Mus musculus Fut1, Fut2]: GDP-L-fucose + nLc6Cer <=> GDP + VI2Fuc-nLc6
   note: natural substrates
   ids: KEGG R06035
-  (EC 2.4.1); 4-galactosyl-N-acetylglucosaminide 3-alpha-L-fucosyltransferase (EC 2.4.1.152) [Homo sapiens FUT3, FUT4, FUT5, FUT6, FUT9; Mus musculus Fut4, Fut9]; 3-galactosyl-N-acetylglucosaminide 4-alpha-L-fucosyltransferase (EC 2.4.1.65) [Homo sapiens FUT3, FUT5]: GDP-L-fucose + nLc6Cer <=> GDP + V3Fuc-nLc6Cer
   note: natural substrates
   ids: KEGG R06038
-  (EC 2.4.1); 4-galactosyl-N-acetylglucosaminide 3-alpha-L-fucosyltransferase (EC 2.4.1.152) [Homo sapiens FUT3, FUT4, FUT5, FUT6, FUT9; Mus musculus Fut4, Fut9]; 3-galactosyl-N-acetylglucosaminide 4-alpha-L-fucosyltransferase (EC 2.4.1.65) [Homo sapiens FUT3, FUT5]: GDP-L-fucose + nLc8Cer <=> GDP + beta-D-Gal-(1->4)-[alpha-L-Fuc-(1->3)]-beta-D-GlcNAc-(1->3)-beta-D-Gal-(1->4)-beta-D-GlcNAc-(1->3)-beta-D-Gal-(1->4)-beta-D-GlcNAc-(1->3)-beta-D-Gal-(1->4)-beta-D-Glc-1-Cer
   note: natural substrates
   ids: KEGG R06039
- type 1 galactoside alpha-(1,2)-fucosyltransferase (EC 2.4.1.69) [Homo sapiens FUT1, FUT2; Mus musculus Fut1, Fut2]: GDP-L-fucose + beta-D-Gal-(1->3)-alpha-D-GalNAc-(1->3)-[alpha-L-Fuc-(1->2)]-beta-D-Gal-(1->4)-beta-D-GlcNAc-(1->3)-beta-D-Gal-(1->4)-beta-D-GlcNAc-(1->3)-beta-D-Gal-(1->4)-beta-D-Glc-1-Cer <=> GDP + alpha-L-Fuc-(1->2)-beta-D-Gal-(1->3)-alpha-D-GalNAc-(1->3)-[alpha-L-Fuc-(1->2)]-beta-D-Gal-(1->4)-beta-D-GlcNAc-(1->3)-beta-D-Gal-(1->4)-beta-D-GlcNAc-(1->3)-beta-D-Gal-(1->4)-beta-D-Glc-1-Cer
   note: natural substrates
   ids: KEGG R06041
-  (EC 2.4.1); 3-galactosyl-N-acetylglucosaminide 4-alpha-L-fucosyltransferase (EC 2.4.1.65) [Homo sapiens FUT3, FUT5]: GDP-L-fucose + Sialyl-3-paragloboside <=> GDP + IV3NeuAc,III3Fuc-nLc4Cer
   note: natural substrates, generic
   ids: KEGG R06075
-  (EC 2.4.1); 4-galactosyl-N-acetylglucosaminide 3-alpha-L-fucosyltransferase (EC 2.4.1.152) [Homo sapiens FUT3, FUT4, FUT5, FUT6, FUT9; Mus musculus Fut4, Fut9]; 3-galactosyl-N-acetylglucosaminide 4-alpha-L-fucosyltransferase (EC 2.4.1.65) [Homo sapiens FUT3, FUT5]: GDP-L-fucose + VI2Fuc-nLc6 <=> GDP + alpha-L-Fuc-(1->2)-beta-D-Gal-(1->4)-[alpha-L-Fuc-(1->3)]-beta-D-GlcNAc-(1->3)-beta-D-Gal-(1->4)-beta-D-GlcNAc-(1->3)-beta-D-Gal-(1->4)-beta-D-Glc-1-Cer
   note: natural substrates
   ids: KEGG R06076
- type 1 galactoside alpha-(1,2)-fucosyltransferase (EC 2.4.1.69) [Homo sapiens FUT1, FUT2; Mus musculus Fut1, Fut2]: GDP-L-fucose + iso-nLc8Cer <=> GDP + Monofucosyllactoisooctaosylceramide
   note: subsequently R06086; natural substrates, generic; subsequently R06090
   ids: KEGG R06085,R06089
- type 1 galactoside alpha-(1,2)-fucosyltransferase (EC 2.4.1.69) [Homo sapiens FUT1, FUT2; Mus musculus Fut1, Fut2]: GDP-L-fucose + Monofucosyllactoisooctaosylceramide <=> GDP + alpha-L-Fuc-(1->2)-beta-D-Gal-(1->4)-beta-D-GlcNAc-(1->6)-[alpha-L-Fuc-(1->2)-beta-D-Gal-(1->4)-beta-D-GlcNAc-(1->3)]-beta-D-Gal-(1->4)-beta-D-GlcNAc-(1->3)-beta-D-Gal-(1->4)-beta-D-Glc-1-Cer
   note: following after R06085; natural substrates, generic; following after R06089
   ids: KEGG R06086,R06090
-  (EC 2.4.1); 4-galactosyl-N-acetylglucosaminide 3-alpha-L-fucosyltransferase (EC 2.4.1.152) [Homo sapiens FUT3, FUT4, FUT5, FUT6, FUT9; Mus musculus Fut4, Fut9]; 3-galactosyl-N-acetylglucosaminide 4-alpha-L-fucosyltransferase (EC 2.4.1.65) [Homo sapiens FUT3, FUT5]: GDP-L-fucose + IV2Fuc-nLc4Cer <=> GDP + III3,IV2Fuc-nLc4Cer
   note: natural substrates
   ids: KEGG R06095
- 3-galactosyl-N-acetylglucosaminide 4-alpha-L-fucosyltransferase (EC 2.4.1.65) [Homo sapiens FUT3, FUT5]: GDP-L-fucose + Lc4Cer <=> GDP + Fuc-Lc4Cer
   note: FUT3; natural substrates, generic
   ids: KEGG R06155
- type 1 galactoside alpha-(1,2)-fucosyltransferase (EC 2.4.1.69) [Homo sapiens FUT1, FUT2; Mus musculus Fut1, Fut2]: GDP-L-fucose + Lc4Cer <=> GDP + IV2Fuc-Lc4Cer
   note: FUT1, FUT2; natural substrates, generic
   ids: KEGG R06156
- 3-galactosyl-N-acetylglucosaminide 4-alpha-L-fucosyltransferase (EC 2.4.1.65) [Homo sapiens FUT3, FUT5]: GDP-L-fucose + Type IA glycolipid <=> GDP + alpha-D-GalNAc-(1->3)-[alpha-L-Fuc-(1->2)]-beta-D-Gal-(1->3)-[alpha-L-Fuc-(1->4)]-beta-D-GlcNAc-(1->3)-beta-D-Gal-(1->4)-beta-D-Glc-1-Cer
   note: FUT3; natural substrates
   ids: KEGG R06162
- 3-galactosyl-N-acetylglucosaminide 4-alpha-L-fucosyltransferase (EC 2.4.1.65) [Homo sapiens FUT3, FUT5]: GDP-L-fucose + IV2Fuc-Lc4Cer <=> GDP + IV2Fuc,III4Fuc-Lc4Cer
   note: FUT3; natural substrates
   ids: KEGG R06163
- 3-galactosyl-N-acetylglucosaminide 4-alpha-L-fucosyltransferase (EC 2.4.1.65) [Homo sapiens FUT3, FUT5]: GDP-L-fucose + Type IB glycolipid <=> GDP + alpha-D-Gal-(1->3)-[alpha-L-Fuc-(1->2)]-beta-D-Gal-(1->3)-[alpha-L-Fuc-(1->4)]-beta-D-GlcNAc-(1->3)-beta-D-Gal-(1->4)-beta-D-Glc-1-Cer
   note: FUT3; natural substrates
   ids: KEGG R06164
- 3-galactosyl-N-acetylglucosaminide 4-alpha-L-fucosyltransferase (EC 2.4.1.65) [Homo sapiens FUT3, FUT5]: GDP-L-fucose + 3'-isoLM1 <=> GDP + Fuc-3'-isoLM1
   note: FUT3; natural substrates
   ids: KEGG R06165
- type 1 galactoside alpha-(1,2)-fucosyltransferase (EC 2.4.1.69) [Homo sapiens FUT1, FUT2; Mus musculus Fut1, Fut2]: GDP-L-fucose + alpha-D-Gal-(1->3)-beta-D-Gal-(1->3)-beta-D-GlcNAc-(1->3)-beta-D-Gal-(1->4)-beta-D-Glc-1-Cer <=> GDP + Type IB glycolipid
   note: natural substrates
   ids: KEGG R06170
-  (EC 2.4.1); 4-galactosyl-N-acetylglucosaminide 3-alpha-L-fucosyltransferase (EC 2.4.1.152) [Homo sapiens FUT3, FUT4, FUT5, FUT6, FUT9; Mus musculus Fut4, Fut9]; 3-galactosyl-N-acetylglucosaminide 4-alpha-L-fucosyltransferase (EC 2.4.1.65) [Homo sapiens FUT3, FUT5]: GDP-L-fucose + V3Fuc-nLc6Cer <=> GDP + V3Fuc,III3Fuc-nLc6Cer
   note: natural substrates
   ids: KEGG R06221
-  (EC 2.4.1); 4-galactosyl-N-acetylglucosaminide 3-alpha-L-fucosyltransferase (EC 2.4.1.152) [Homo sapiens FUT3, FUT4, FUT5, FUT6, FUT9; Mus musculus Fut4, Fut9]; 3-galactosyl-N-acetylglucosaminide 4-alpha-L-fucosyltransferase (EC 2.4.1.65) [Homo sapiens FUT3, FUT5]: GDP-L-fucose + beta-D-Gal-(1->4)-[alpha-L-Fuc-(1->3)]-beta-D-GlcNAc-(1->3)-beta-D-Gal-(1->4)-beta-D-GlcNAc-(1->3)-beta-D-Gal-(1->4)-beta-D-GlcNAc-(1->3)-beta-D-Gal-(1->4)-beta-D-Glc-1-Cer <=> GDP + beta-D-Gal-(1->4)-[alpha-L-Fuc-(1->3)]-beta-D-GlcNAc-(1->3)-beta-D-Gal-(1->4)-[alpha-L-Fuc-(1->3)]-beta-D-GlcNAc-(1->3)-beta-D-Gal-(1->4)-beta-D-GlcNAc-(1->3)-beta-D-Gal-(1->4)-beta-D-Glc-1-Cer
   note: natural substrates
   ids: KEGG R06222
-  (EC 2.4.1); 4-galactosyl-N-acetylglucosaminide 3-alpha-L-fucosyltransferase (EC 2.4.1.152) [Homo sapiens FUT3, FUT4, FUT5, FUT6, FUT9; Mus musculus Fut4, Fut9]; 3-galactosyl-N-acetylglucosaminide 4-alpha-L-fucosyltransferase (EC 2.4.1.65) [Homo sapiens FUT3, FUT5]: GDP-L-fucose + beta-D-Gal-(1->4)-[alpha-L-Fuc-(1->3)]-beta-D-GlcNAc-(1->3)-beta-D-Gal-(1->4)-[alpha-L-Fuc-(1->3)]-beta-D-GlcNAc-(1->3)-beta-D-Gal-(1->4)-beta-D-GlcNAc-(1->3)-beta-D-Gal-(1->4)-beta-D-Glc-1-Cer <=> GDP + beta-D-Gal-(1->4)-[alpha-L-Fuc-(1->3)]-beta-D-GlcNAc-(1->3)-beta-D-Gal-(1->4)-[alpha-L-Fuc-(1->3)]-beta-D-GlcNAc-(1->3)-beta-D-Gal-(1->4)-[alpha-L-Fuc-(1->3)]-beta-D-GlcNAc-(1->3)-beta-D-Gal-(1->4)-beta-D-Glc-1-Cer
   note: natural substrates
   ids: KEGG R06224
-  (EC 2.4.1); 4-galactosyl-N-acetylglucosaminide 3-alpha-L-fucosyltransferase (EC 2.4.1.152) [Homo sapiens FUT3, FUT4, FUT5, FUT6, FUT9; Mus musculus Fut4, Fut9]; 3-galactosyl-N-acetylglucosaminide 4-alpha-L-fucosyltransferase (EC 2.4.1.65) [Homo sapiens FUT3, FUT5]: GDP-L-fucose + alpha-L-Fuc-(1->2)-beta-D-Gal-(1->4)-[alpha-L-Fuc-(1->3)]-beta-D-GlcNAc-(1->3)-beta-D-Gal-(1->4)-beta-D-GlcNAc-(1->3)-beta-D-Gal-(1->4)-beta-D-Glc-1-Cer <=> GDP + alpha-L-Fuc-(1->2)-beta-D-Gal-(1->4)-[alpha-L-Fuc-(1->3)]-beta-D-GlcNAc-(1->3)-beta-D-Gal-(1->4)-[alpha-L-Fuc-(1->3)]-beta-D-GlcNAc-(1->3)-beta-D-Gal-(1->4)-beta-D-Glc-1-Cer
   note: natural substrates
   ids: KEGG R06227
-  (EC 2.4.1); 4-galactosyl-N-acetylglucosaminide 3-alpha-L-fucosyltransferase (EC 2.4.1.152) [Homo sapiens FUT3, FUT4, FUT5, FUT6, FUT9; Mus musculus Fut4, Fut9]; 3-galactosyl-N-acetylglucosaminide 4-alpha-L-fucosyltransferase (EC 2.4.1.65) [Homo sapiens FUT3, FUT5]: GDP-L-fucose + nLc6Cer <=> GDP + III3Fuc-nLc6Cer
   note: natural substrates
   ids: KEGG R06230
- glycoprotein-fucosylgalactoside alpha-N-acetylgalactosaminyltransferase (EC 2.4.1.40) [Homo sapiens ABO; Mus musculus Abo]: UDP-N-acetyl-D-galactosamine + IV2Fuc-Lc4Cer <=> UDP + Type IA glycolipid
   note: natural substrates
   ids: KEGG R06167
- glycoprotein-fucosylgalactoside alpha-N-acetylgalactosaminyltransferase (EC 2.4.1.40) [Homo sapiens ABO; Mus musculus Abo]: UDP-N-acetyl-D-galactosamine + IV2Fuc-nLc4Cer <=> UDP + Type II A antigen
   note: natural substrates, protein
   ids: KEGG R06187
- glycoprotein-fucosylgalactoside alpha-N-acetylgalactosaminyltransferase (EC 2.4.1.40) [Homo sapiens ABO; Mus musculus Abo]: UDP-N-acetyl-D-galactosamine + alpha-L-Fuc-(1->2)-beta-D-Gal-(1->3)-alpha-D-GalNAc-(1->3)-[alpha-L-Fuc-(1->2)]-beta-D-Gal-(1->4)-beta-D-GlcNAc-(1->3)-beta-D-Gal-(1->4)-beta-D-GlcNAc-(1->3)-beta-D-Gal-(1->4)-beta-D-Glc-1-Cer <=> UDP + Type IIIAb
   note: natural substrates
   ids: KEGG R06191
- glycoprotein-fucosylgalactoside alpha-N-acetylgalactosaminyltransferase (EC 2.4.1.40) [Homo sapiens ABO; Mus musculus Abo]: UDP-N-acetyl-D-galactosamine + VI2Fuc-nLc6 <=> UDP + alpha-D-GalNAc-(1->3)-[alpha-L-Fuc-(1->2)]-beta-D-Gal-(1->4)-beta-D-GlcNAc-(1->3)-beta-D-Gal-(1->4)-beta-D-GlcNAc-(1->3)-beta-D-Gal-(1->4)-beta-D-Glc-1-Cer
   note: natural substrates
   ids: KEGG R06193
- glycoprotein-fucosylgalactoside alpha-N-acetylgalactosaminyltransferase (EC 2.4.1.40) [Homo sapiens ABO; Mus musculus Abo]: UDP-N-acetyl-D-galactosamine + Type IIIH glycolipid <=> UDP + Type IIIA glycolipid
   note: natural substrates
   ids: KEGG R06197
Gene names in square brackets are Swiss-Prot proteins with that EC number.